Organism: Rattus norvegicus
Source: CORUM
Purification: coimmunoprecipitation
Reference: PMID 11580899

Subunits (2):
- Ephb1 (Eph receptor B1): Ephrin type-B receptor 1 
- Sdc2 (syndecan 2): Syndecan-2

Complex: Ephb1-Sdc2 complex
Functions: neuron differentiation
